Reaction: Oligouronides (MNXM732245) = Alginate (MNXM90943)
Not balanced or not checked.

The same reaction in each source database:
- ModelSEED: Alginate = Oligouronides

Names: Poly(beta-D-1,4-mannuronide) lyase; mannuronate-specific alginate lyase
EC numbers: 4.2.2.3 (mannuronate-specific alginate lyase)
Source identifiers: ModelSEED rxn06460
MetaNetX MNXR135255
